NCOA7 (nuclear receptor coactivator 7)
Signalling relations curated in SPIKE. Organism: Homo sapiens.

Interacts with: GABARAPL2 [PMID 20562859]; ARNT (Y2H) [PMID 17145710]; AHR (Y2H) [PMID 17145710]; GABARAP [PMID 20562859]; GABARAPL1 [PMID 20562859]